Lindane Drug Metabolism (PW132460)

Organism: Homo sapiens
Category: Metabolic

Proteins:
Solute carrier organic anion transporter family member 1B1 (SLCO1B1, Q9Y6L6)

Compounds and other labels in the diagram:
Lindane; Liver

Summary:
Lindane is a drug that is not metabolized by the human body as determined by current research and biotransformer analysis. Lindane passes through the liver and is then excreted from the body mainly through the kidney.

References:
PMID 29126136